Understanding Maize Response to Nitrogen Limitation in Different Light Conditions for the Improvement of Photosynthesis
Understanding Maize Response to Nitrogen Limitation in Different Light Conditions for the Improvement of Photosynthesis. Aleksandra Urban, et al. Plants (Basel). 2021 Sep;10(9):1932. PMC8471034, F1

Schematic representation of plant nitrate assimilation. Reactions take place in mitochondrium (mit), chloroplast (chl), and cytoplasm (cyt). Enzymes and transporters are symbolized by numbers: 1—nitrate transporter, 2—ammonium transporter, 3—nitrate reductase, 4—nitrite transporter, 5—nitrite reductase, 6—glutamine synthetase, 7—glutamate synthase, 8—plastidic glutamate–malate translocator, 9—plastidic 2-oxoglutarate–malate translocator, and 10—mitochondrial glutamate–glutamine translocator. The major pathway of nitrate assimilation is shown in bold. Modified from [].
